Relations of Homo sapiens ESRP2 in Comparative Toxicogenomics Database, through Pathway Commons
Gene-to-gene relations here were derived automatically, often by joining two papers through a shared chemical. They need not mean that one gene acts on the other.

ESRP2 has its expression controlled by NOG [PMID 27188386]; TGFB1 [PMID 30165855].
ESRP2 is affected by 17beta-estradiol [PMID 30165855]; Copper [PMID 20971185]; Lactic Acid [PMID 30851411]; Selenium [PMID 19244175]; Vitamin E [PMID 19244175]; aflatoxin B1 [PMID 20106945]; all-trans-retinoic acid [PMID 21934132]; aristolochic acid A [PMID 33212167]; benzo[a]pyrene [PMID 27901495, 32234424]; benzo[a]pyrene diol epoxide I [PMID 19150397]; cisplatin [PMID 27392435]; cyclosporin A [PMID 20106945]; dicrotophos [PMID 28302478]; dorsomorphin [PMID 27188386]; entinostat [PMID 26272509, 27188386]; ethylparaben [PMID 37690743]; menadione [PMID 20044591]; mercury dibromide [PMID 26272509, 27188386]; panobinostat [PMID 26272509, 27188386]; paracetamol [PMID 29067470, 33387578]; phenylmercury acetate [PMID 26272509, 27188386]; ribonucleotide; trichostatin A [PMID 24935251, 26272509, 27188386]; urethane [PMID 28818685]; valproic acid [PMID 23179753, 23527032, 24383497, 25979313, 26272509, 27188386].